Organism: Homo sapiens

Ligands in cell-cell communication lists:
- CD86 (T-lymphocyte activation antigen CD86): listed by CellChatDB (via LIANA), CellChatDB v2, CellPhoneDB v5, CellTalkDB, Cellinker (via LIANA), ConnectomeDB2025, ICELLNET (via LIANA), ICELLNET v2, LIANA consensus, LRdb, NicheNet v1, NicheNet v2, OmniPath ligrecextra, connectomeDB2020, iTALK; CD86 signalling; cell-cell contact; ligand-receptor; Checkpoint: B7; plasma membrane; secreted ligand; stimulation; checkpoint; PMID 23954143, 10583602, 11976720, 35999394, 22437870, 25241761, 11279501, 21982860, 9856951, 7694153, 12582153, 21530327, 7513726, 11021528, 12606712, 23223433, 12071705, 11162656, 17145710
- CD80 (T-lymphocyte activation antigen CD80): listed by CellChatDB (via LIANA), CellChatDB v2, CellPhoneDB v5, Cellinker (via LIANA), ConnectomeDB2025, ICELLNET (via LIANA), ICELLNET v2, LIANA consensus, LRdb, NicheNet v1, NicheNet v2, OmniPath ligrecextra, connectomeDB2020, iTALK; CD80 signalling; cell-cell contact; ligand-receptor; Checkpoint: B7; plasma membrane ligand; stimulation; checkpoint; PMID 23954143, 10583602, 17953528, 22437870, 21982860, 20587542, 21530327, 7545666, 21422170, 11279502, 11279501, 31757674, 15610849, 17145710
- ICOSLG (ICOS ligand): listed by CellChatDB (via LIANA), CellChatDB v2, Cellinker (via LIANA), ConnectomeDB2025, ICELLNET (via LIANA), ICELLNET v2, LIANA consensus, NicheNet v1, NicheNet v2, OmniPath ligrecextra, connectomeDB2020; ICOS signalling; cell-cell contact; KEGG: hsa04514; Checkpoint: B7; plasma membrane ligand; PMID 21530327, 32589946
- CD28 (T-cell-specific surface glycoprotein CD28): listed by NicheNet v1; predicted
- FAM200A: listed by NicheNet v2
- RGMB (Repulsive guidance molecule B): listed by ConnectomeDB2025; PMID 31061392
- WBP1 (WW domain-binding protein 1): listed by NicheNet v2

Receptor: CTLA4
Protein name: Cytotoxic T-lymphocyte protein 4